# O-succinylhomoserine(thiol)-lyase / O-succinylhomoserine lyase (Cystathionine gamma-synthase, metB, UniProt P00935)

Organism: Escherichia coli K-12
EC: 2.5.1.48
Copies in the complex: 4

## Reactions catalysed
O-succinyl-L-homoserine + L-Cysteine => Succinic acid + Hydrogen Ion + L-Cystathionine

## Reactions it takes part in
cystathionine γ-synthase, PLP-dependent => O-succinylhomoserine(thiol)-lyase / O-succinylhomoserine lyase

## Function
Involved in pyridoxal phosphate binding. O(4)-succinyl-L-homoserine + L-cysteine = L- cystathionine + succinate.